Vpreb1b (MGI:MGI:98937)
Organism: Mus musculus
Type: Gene Ontology causal activity model

Annotated activities:
- Vpreb1b acts causally upstream of or within regulation of cell size (occurs in B cell; occurs in femur) [genetic interaction: PMID 15909309]
- Vpreb1b acts causally upstream of or within regulation of cell size (occurs in B cell; occurs in spleen) [genetic interaction: PMID 15909309]
- Vpreb1b acts causally upstream of or within homeostasis of number of cells (occurs in spleen; acts on population of B cell) [genetic interaction: PMID 15909309]
- Vpreb1b acts causally upstream of or within B cell proliferation (occurs in spleen; acts on population of B cell) [genetic interaction: PMID 15909309]
- Vpreb1b acts causally upstream of or within cell morphogenesis (occurs in spleen) [genetic interaction: PMID 15909309]
Other statements:
- regulation of cell size (occurs in femur) [genetic interaction: PMID 15909309]
- regulation of cell size (occurs in spleen) [genetic interaction: PMID 15909309]